Reaction: Dibenzo-p-dioxin + Oxygen + NADH + H+ <=> 2,2',3-Trihydroxydiphenylether + NAD+
KEGG reaction R05439

Equation
Dibenzo-p-dioxin + Oxygen + NADH + H+ <=> 2,2',3-Trihydroxydiphenylether + NAD+

Compounds
* NAD+ (C00003, C21H28N7O14P2)
* NADH (C00004, C21H29N7O14P2)
* Oxygen (C00007, O2)
* H+ (C00080, H)
* Dibenzo-p-dioxin (C07732, C12H8O2)
* 2,2',3-Trihydroxydiphenylether (C07733, C12H10O4)

Substrate-product pairs
* NAD+ / NADH (RC00001)
* Dibenzo-p-dioxin / 2,2',3-Trihydroxydiphenylether (RC01379)

Pathways
* Dioxin degradation (map00621)
* Metabolic pathways (map01100)
* Microbial metabolism in diverse environments (map01120)
* Degradation of aromatic compounds (map01220)

Enzymes
* (EC 1.14.12.-)

Orthologs
* dibenzofuran dioxygenase subunit alpha (dbfA1, K14599)
* dibenzofuran dioxygenase subunit beta (dbfA2, K14600)
* dibenzofuran dioxygenase subunit alpha (dxnA1, K22715)
* dibenzofuran dioxygenase subunit beta (dxnA2, K22716)

Comment
* dibenzofuran 4,4a-dioxygenase

Cross-references
* RHEA: 42475
